Caldesmon (gene CALD1, UniProt Q05682, HMDBP02775, locus 7q33); also called CDM

Organism: Homo sapiens
Location: Cytoplasm; Cytoplasm; cytoskeleton; myofibril
General function: Involved in actin binding
Specific function: Actin- and myosin-binding protein implicated in the regulation of actomyosin interactions in smooth muscle and nonmuscle cells (could act as a bridge between myosin and actin filaments). Stimulates actin binding of tropomyosin which increases the stabilization of actin filament structure. In muscle tissues, inhibits the actomyosin ATPase by binding to F-actin. This inhibition is attenuated by calcium-calmodulin and is potentiated by tropomyosin. Interacts with actin, myosin, two molecules of tropomyosin and with calmodulin. Also play an essential role during cellular mitosis and receptor capping
Domains: Caldesmon (PF02029)

Associated metabolites:
Calcium

Gene Ontology:
Function: cytoskeletal protein binding; actin binding; myosin binding; calmodulin binding; protein binding; binding
Process: system process; multicellular organismal process; muscle contraction; muscle system process

References:
PMID 15489334, PMID 18669648, PMID 17081983, PMID 17924679, PMID 19413330, PMID 17287340, PMID 19534553, PMID 1885618, PMID 1555769, PMID 1465449, PMID 8227296